Source: MetaCyc pathway diagram

Processes:
1. UDP-α-D-xylose + a [protein]-L-serine => a 3-O-(β-D-xylosyl)-L-seryl-[protein] + UDP + H+
   catalysed by: XT-I [endoplasmic reticulum membrane] (inhibited by heparin [endoplasmic reticulum membrane]); XT-II
2. UDP-α-D-galactose + a 3-O-(β-D-xylosyl)-L-seryl-[protein] => UDP + a 3-O-[β-D-galactosyl-(1→4)-β-D-xylosyl]-L-seryl-[protein] + H+
   catalysed by: XGPT [Golgi membrane]
3. a 3-O-[β-D-galactosyl-(1→4)-β-D-xylosyl]-L-seryl-[protein] + UDP-α-D-galactose => a 3-O-[β-D-galactosyl-(1→3)-β-D-galactosyl-(1→4)-β-D-xylosyl]-L-seryl-[protein] + UDP + H+
   catalysed by: β-1,3-galactosyltransferase 6 [Golgi membrane]
4. a 3-O-[β-D-galactosyl-(1→3)-β-D-galactosyl-(1→4)-β-D-xylosyl]-L-seryl-[protein] + UDP-α-D-glucuronate => a 3-O-[β-D-GlcA-(1→3)-β-D-Gal-(1→3)-β-D-Gal-(1→4)-β-D-Xyl]-L-seryl-[protein] + UDP + H+
   catalysed by: galactosylgalactosylxylosylprotein 3-β-glucuronosyltransferase 3; galactosylgalactosylxylosylprotein 3-β-glucuronosyltransferase 1; galactosylgalactosylxylosylprotein 3-β-glucuronosyltransferase 2
5. UDP-N-acetyl-α-D-galactosamine + a 3-O-[β-D-GlcA-(1→3)-β-D-Gal-(1→3)-β-D-Gal-(1→4)-β-D-Xyl]-L-seryl-[protein] => UDP + H+ + a 3-O-[β-D-GalNAc-(1→4)-β-D-GlcA-(1→3)-β-D-Gal-(1→3)-β-D-Gal-(1→4)-β-D-Xyl]-L-seryl-[protein]
   catalysed by: chondroitin sulfate N-acetylgalactosaminyltransferase 2 [Golgi membrane]; chondroitin sulfate N-acetylgalactosaminyltransferase 1 [Golgi membrane]
6. a 3-O-[β-D-GalNAc-(1→4)-β-D-GlcA-(1→3)-β-D-Gal-(1→3)-β-D-Gal-(1→4)-β-D-Xyl]-L-seryl-[protein] + UDP-α-D-glucuronate => a 3-O-[β-D-GlcA-(1→3)-β-D-GalNAc-(1→4)-β-D-GlcA-(1→3)-β-D-Gal-(1→3)-β-D-Gal-(1→4)-β-D-Xyl]-L-seryl-[protein] + H+ + UDP
   catalysed by: chondroitin sulfate synthase 3 [Golgi membrane]; chondroitin sulfate synthase 2 [Golgi membrane]; chondroitin sulfate synthase 1 [Golgi membrane]; chondroitin sulfate glucuronyltransferase [Golgi membrane]
7. a 3-O-[β-D-GlcA-(1→3)-β-D-GalNAc-(1→4)-β-D-GlcA-(1→3)-β-D-Gal-(1→3)-β-D-Gal-(1→4)-β-D-Xyl]-L-seryl-[protein] + UDP-N-acetyl-α-D-galactosamine => H+ + UDP + a 3-O-[β-D-GalNAc-(1→4)-β-D-GlcA-(1→3)-β-D-GalNAc-(1→4)-β-D-GlcA-(1→3)-β-D-Gal-(1→3)-β-D-Gal-(1→4)-β-D-Xyl]-L-seryl-[protein]
   catalysed by: chondroitin sulfate N-acetylgalactosaminyltransferase 1 [Golgi membrane]; chondroitin sulfate N-acetylgalactosaminyltransferase 2 [Golgi membrane]; chondroitin sulfate synthase 3 [Golgi membrane]; chondroitin sulfate synthase 2 [Golgi membrane]; chondroitin sulfate synthase 1 [Golgi membrane]
8. a 3-O-[β-D-GalNAc-(1→4)-β-D-GlcA-(1→3)-β-D-GalNAc-(1→4)-β-D-GlcA-(1→3)-β-D-Gal-(1→3)-β-D-Gal-(1→4)-β-D-Xyl]-L-seryl-[protein] => a 3-O-chondroitin-L-seryl-[protein]
9. PAPS + a [chondroitin] containing N-acetyl-galactosamine => 3',5'-ADP + H+ + a [chondroitin-sulfate] containing 4-O-sulfo-N-acetylgalactosamine
   catalysed by: C4S-1; C4ST-2 [Golgi membrane]; C4ST-3 [Golgi membrane]
10. PAPS + a [chondroitin-sulfate] containing 4-O-sulfo-N-acetylgalactosamine => 3',5'-ADP + a [chondroitin-sulfate] containing 4,6-di-O-sulfo-N-acetyl-D-galactosamine + H+
   catalysed by: N-acetylgalactosamine 4-sulfate 6-O-sulfotransferase
11. PAPS + a [chondroitin] containing β-D-glucuronate => 3',5'-ADP + H+ + a [chondroitin-sulfate] containing 2-O-sulfo-β-D-glucuronate
   catalysed by: uronyl 2-sulfotransferase
12. a [chondroitin] containing N-acetyl-galactosamine + PAPS => H+ + a [chondroitin-sulfate] containing 6-O-sulfo-N-acetylgalactosamine + 3',5'-ADP
   catalysed by: C6ST [Golgi membrane]; C6ST-2; GST-1 [membrane]

The pathway described above is: superpathway of chondroitin sulfate biosynthesis

Identifier: PWY-6569
